MNXR173214: D-glucuronate aldose-ketose-isomerase

Reaction: H(+) (MNXM1) + beta-D-glucuronate (MNXM728682) = beta-D-fructuronic acid (MNXM731183)
Mass and charge balanced.
EC numbers: 5.3.1.12 (glucuronate isomerase)

The same reaction in each source database:
- ModelSEED rxn15213 (D-glucuronate aldose-ketose-isomerase; R01482): beta-D-Glucuronic acid = D-Fructuronate
